SLC66 Lysosomal amino acid transporters
Class: transporter

Members:
solute carrier family 66 member 1: SLC66A1 (solute carrier family 66 member 1)
solute carrier family 66 member 2: SLC66A2 (solute carrier family 66 member 2)
solute carrier family 66 member 3: SLC66A3 (solute carrier family 66 member 3)
cystinosin, lysosomal cystine transporter: CTNS (cystinosin, lysosomal cystine transporter)
mannose-P-dolichol utilization defect 1: MPDU1 (mannose-P-dolichol utilization defect 1)